RHEA:34523: GalNAc5-diNAcBac-PP-undecaprenol beta-1,3-glucosyltransferase

Enzyme classification: EC 2.4.1.293, GalNAc5-diNAcBac-PP-undecaprenol beta-1,3-glucosyltransferase
Equation: [alpha-D-GalNAc-(1->4)]4-alpha-D-GalNAc-(1->3)-alpha-D-diNAcBac-tri-trans,hepta-cis-undecaprenyl diphosphate + UDP-alpha-D-glucose = [alpha-D-GalNAc-(1->4)]2-[beta-D-Glc-(1->3)]-[alpha-D-GalNAc-(1->4)]2-alpha-D-GalNAc-(1->3)-alpha-D-diNAcBac-tri-trans,hepta-cis-undecaprenyl diphosphate + UDP + H(+)
Left side:
- [alpha-D-GalNAc-(1->4)]4-alpha-D-GalNAc-(1->3)-alpha-D-diNAcBac-tri-trans,hepta-cis-undecaprenyl diphosphate [[α-D-GalNAc-(1→4)]4-α-D-GalNAc-(1→3)-α-D-diNAcBac-tritrans,heptacis-undecaprenyl diphosphate(2−)]: CHEBI:68653; formula C105H171N7O36P2, charge -2; SMILES CC(=O)N[C@H]1[C@@H](O[C@@H]2[C@@H](NC(C)=O)[C@@H](OP(=O)([O-])OP(=O)([O-])OC/C=C(/C)CC/C=C(/C)CC/C=C(/C)CC/C=C(/C)CC/C=C(/C)CC/C=C(/C)CC/C=C(/C)CC/C=C(\C)CC/C=C(\C)CC/C=C(\C)CCC=C(C)C)O[C@H](C)[C@H]2NC(C)=O)O[C@H](CO)[C@H](O[C@H]2O[C@H](CO)[C@H](O[C@H]3O[C@H](CO)[C@H](O[C@H]4O[C@H](CO)[C@H](O[C@H]5O[C@H](CO)[C@H](O)[C@H](O)[C@H]5NC(C)=O)[C@H](O)[C@H]4NC(C)=O)[C@H](O)[C@H]3NC(C)=O)[C@H](O)[C@H]2NC(C)=O)[C@@H]1O
- UDP-alpha-D-glucose [UDP-α-D-glucose(2−)]: CHEBI:58885; formula C15H22N2O17P2, charge -2; SMILES O=c1ccn([C@@H]2O[C@H](COP(=O)([O-])OP(=O)([O-])O[C@H]3O[C@H](CO)[C@@H](O)[C@H](O)[C@H]3O)[C@@H](O)[C@H]2O)c(=O)[nH]1
Right side:
- [alpha-D-GalNAc-(1->4)]2-[beta-D-Glc-(1->3)]-[alpha-D-GalNAc-(1->4)]2-alpha-D-GalNAc-(1->3)-alpha-D-diNAcBac-tri-trans,hepta-cis-undecaprenyl diphosphate [[α-D-GalNAc-(1→4)]2-[β-D-Glc-(1→3)]-[α-D-GalNAc-(1→4)]2-α-D-GalNAc-(1→3)-α-D-diNAcBac-tritrans,heptacis-undecaprenyl diphosphate(2−)]: CHEBI:68654; formula C111H181N7O41P2, charge -2; SMILES CC(=O)N[C@H]1[C@@H](O[C@@H]2[C@@H](NC(C)=O)[C@@H](OP(=O)([O-])OP(=O)([O-])OC/C=C(/C)CC/C=C(/C)CC/C=C(/C)CC/C=C(/C)CC/C=C(/C)CC/C=C(/C)CC/C=C(/C)CC/C=C(\C)CC/C=C(\C)CC/C=C(\C)CCC=C(C)C)O[C@H](C)[C@H]2NC(C)=O)O[C@H](CO)[C@H](O[C@H]2O[C@H](CO)[C@H](O[C@H]3O[C@H](CO)[C@H](O[C@H]4O[C@H](CO)[C@H](O[C@H]5O[C@H](CO)[C@H](O)[C@H](O)[C@H]5NC(C)=O)[C@H](O)[C@H]4NC(C)=O)[C@H](O[C@@H]4O[C@H](CO)[C@@H](O)[C@H](O)[C@H]4O)[C@H]3NC(C)=O)[C@H](O)[C@H]2NC(C)=O)[C@@H]1O
- UDP [UDP(3−)]: CHEBI:58223; formula C9H11N2O12P2, charge -3; SMILES O=c1ccn([C@@H]2O[C@H](COP(=O)([O-])OP(=O)([O-])[O-])[C@@H](O)[C@H]2O)c(=O)[nH]1
- H(+) [hydron]: CHEBI:15378; formula H, charge 1; SMILES [H+]
Reaction SMILES (left to right): CC(=O)N[C@H]1[C@@H](O[C@@H]2[C@@H](NC(C)=O)[C@@H](OP(=O)([O-])OP(=O)([O-])OC/C=C(/C)CC/C=C(/C)CC/C=C(/C)CC/C=C(/C)CC/C=C(/C)CC/C=C(/C)CC/C=C(/C)CC/C=C(\C)CC/C=C(\C)CC/C=C(\C)CCC=C(C)C)O[C@H](C)[C@H]2NC(C)=O)O[C@H](CO)[C@H](O[C@H]2O[C@H](CO)[C@H](O[C@H]3O[C@H](CO)[C@H](O[C@H]4O[C@H](CO)[C@H](O[C@H]5O[C@H](CO)[C@H](O)[C@H](O)[C@H]5NC(C)=O)[C@H](O)[C@H]4NC(C)=O)[C@H](O)[C@H]3NC(C)=O)[C@H](O)[C@H]2NC(C)=O)[C@@H]1O.O=C1C=CN([C@@H]2O[C@H](COP(=O)([O-])OP(=O)([O-])O[C@H]3O[C@H](CO)[C@@H](O)[C@H](O)[C@H]3O)[C@@H](O)[C@H]2O)C(=O)N1>>CC(=O)N[C@H]1[C@@H](O[C@@H]2[C@@H](NC(C)=O)[C@@H](OP(=O)([O-])OP(=O)([O-])OC/C=C(/C)CC/C=C(/C)CC/C=C(/C)CC/C=C(/C)CC/C=C(/C)CC/C=C(/C)CC/C=C(/C)CC/C=C(\C)CC/C=C(\C)CC/C=C(\C)CCC=C(C)C)O[C@H](C)[C@H]2NC(C)=O)O[C@H](CO)[C@H](O[C@H]2O[C@H](CO)[C@H](O[C@H]3O[C@H](CO)[C@H](O[C@H]4O[C@H](CO)[C@H](O[C@H]5O[C@H](CO)[C@H](O)[C@H](O)[C@H]5NC(C)=O)[C@H](O)[C@H]4NC(C)=O)[C@H](O[C@@H]4O[C@H](CO)[C@@H](O)[C@H](O)[C@H]4O)[C@H]3NC(C)=O)[C@H](O)[C@H]2NC(C)=O)[C@@H]1O.O=C1C=CN([C@@H]2O[C@H](COP(=O)([O-])OP(=O)([O-])[O-])[C@@H](O)[C@H]2O)C(=O)N1.[H+]
Status: approved, chemically balanced.
Cross-references: MetaCyc RXN-13277

Enzymes curated in Swiss-Prot (1 proteins, 1 organisms):
- Campylobacter jejuni subsp. jejuni serotype O:2 (strain ATCC 700819 / NCTC 11168): pglI, GalNAc(5)-diNAcBac-PP-undecaprenol beta-1,3-glucosyltransferase (Q0P9C6; experimental; PMID:16186480)

Literature: PMID:16186480, PMID:16547029
